MNXR153874: Efflux of 2-hydroxy-atorvastatin-lactone into bile

Reaction: H(+) (MNXM1) [side 1] + ADP (MNXM40333) [side 1] + 2-hydroxy-atorvastatin-lactone / ortho-hydroxy-atorvastatin lactone (MNXM744413) [side 2] + phosphate (MNXM9) [side 1] = ATP (MNXM3) [side 1] + 2-hydroxy-atorvastatin-lactone / ortho-hydroxy-atorvastatin lactone (MNXM744413) [side 1] + H2O (WATER) [side 1]
Mass and charge balanced. Transport between compartments.
Compounds:
- H(+) (MNXM1; mnx:PROTON), H, charge 1, SMILES [H+]
- ADP (MNXM40333; chebi:456216), C10H12N5O10P2, charge -3, SMILES NC1=NC=NC2=C1N=CN2[C@@H]1O[C@H](COP(=O)([O-])OP(=O)([O-])[O-])[C@@H](O)[C@H]1O
- 2-hydroxy-atorvastatin-lactone / ortho-hydroxy-atorvastatin lactone (MNXM744413; biggM:2hatvlac), C33H33FN2O5, charge 0, SMILES CC(C)C1=C(C(=O)NC2=CC=CC=C2O)C(C2=CC=CC=C2)=C(C2=CC=C(F)C=C2)N1CCC1CC(O)CC(=O)O1
- phosphate (MNXM9; chebi:43474), HO4P, charge -2, SMILES [H]OP(=O)([O-])[O-]
- ATP (MNXM3; chebi:30616), C10H12N5O13P3, charge -4, SMILES NC1=NC=NC2=C1N=CN2[C@@H]1O[C@H](COP(=O)([O-])OP(=O)([O-])OP(=O)([O-])[O-])[C@@H](O)[C@H]1O
- H2O (WATER; mnx:WATER), H2O, charge 0, SMILES [H]O[H]

The same reaction in each source database:
- BiGG 2HATVLACteb (Efflux of 2-hydroxy-atorvastatin-lactone into bile): ADP C10H12N5O10P2 [cytosol] + H+ [cytosol] + Phosphate [cytosol] + 2-hydroxy-atorvastatin-lactone / ortho-hydroxy-atorvastatin lactone [extracellular] = ATP C10H12N5O13P3 [cytosol] + H2O H2O [cytosol] + 2-hydroxy-atorvastatin-lactone / ortho-hydroxy-atorvastatin lactone [cytosol]
- VMH 2HATVLACteb: Water [cytosol] + ATP [cytosol] + 2-hydroxy-atorvastatin-lactone / ortho-hydroxy-atorvastatin lactone [cytosol] => h [cytosol] + ADP [cytosol] + hydrogenphosphate [cytosol] + 2-hydroxy-atorvastatin-lactone / ortho-hydroxy-atorvastatin lactone [extracellular]
